A drug

[Efficacy]
- Antiallergic, H1 receptor antagonist

[Targets]
- HRH1

[Pathways of the targets]
- Neuroactive ligand-receptor interaction (hsa04080)
- Inflammatory mediator regulation of TRP channels (hsa04750)

[Interactions]
- Drug interaction

[Class]
- Anti-allergic agent
- DG01557 Histamine receptor antagonist
- DG01482 Histamine receptor H1 antagonist

This drug is Chlorpheniramine polistirex (USAN).
KEGG drug D03475

[Products]
- (DG01099): D00665<JP>

[Comment]
- Product (DG01099):  D00665<JP>
- Product (mixture):  D11075<US>

[Cross-references]
- PubChem:
- » Japanese version   » Back
